# HYAL1
Type: protein
Organism: Homo sapiens
Identifier: Q12794
Protein name: Hyaluronidase-1

Curated causal relations that act on it:
- EGR1 (Early growth response protein 1) increases the expression of HYAL1 by transcriptional regulation (indirect).
  Evidence (PMID 18718911; Homo sapiens, 253J cell): In 253J-Lung and HT1376 bladder cancer cell lines, which show high HYAL-1 expression, transcription factors Egr-1, AP-2, and NFκB bind the HYAL-1 promoter. Because both SP1 and Egr-1 have two overlapping binding sites within the promoter (Fig. 5), it appears that although SP1 binding to the methylated HYAL-1 promoter turns off transcription, binding of Erg-1 (and also AP-2) to the unmethylated promoter turns on transcription.
- NfKb-p65/p50 (complex: NFKB1, RELA) increases the expression of HYAL1 by transcriptional regulation (indirect).
  Evidence (PMID 18718911; Homo sapiens, 253J cell): In 253J-Lung and HT1376 bladder cancer cell lines, which show high HYAL-1 expression, transcription factors Egr-1, AP-2, and NFκB bind the HYAL-1 promoter. Because both SP1 and Egr-1 have two overlapping binding sites within the promoter (Fig. 5), it appears that although SP1 binding to the methylated HYAL-1 promoter turns off transcription, binding of Erg-1 (and also AP-2) to the unmethylated promoter turns on transcription.
- SP1 (Transcription factor Sp1) represses the expression of HYAL1 by transcriptional regulation (indirect).
  Evidence (PMID 18718911; Homo sapiens, 253J cell): in cells which do not express HYAL-1, we found SP1 binding to the HYAL-1 promoter. Because both SP1 and Egr-1 have two overlapping binding sites within the promoter (Fig. 5), it appears that although SP1 binding to the methylated HYAL-1 promoter turns off transcription, binding of Erg-1 (and also AP-2) to the unmethylated promoter turns on transcription.